RHEA:83079: (3S)-hydroxy-(11Z)-eicosenoyl-CoA + NAD(+) = 3-oxo-(11Z)-eicosenoyl-CoA + NADH + H(+)

Left side:
- (3S)-hydroxy-(11Z)-eicosenoyl-CoA [(3S,11Z)-3-hydroxyicosenoyl-CoA(4−)]: CHEBI:232717; formula C41H68N7O18P3S, charge -4; SMILES CCCCCCCC/C=C\CCCCCCC[C@H](O)CC(=O)SCCNC(=O)CCNC(=O)[C@H](O)C(C)(C)COP(=O)([O-])OP(=O)([O-])OC[C@H]1O[C@@H](n2cnc3c(N)ncnc32)[C@H](O)[C@@H]1OP(=O)([O-])[O-]
- NAD(+) [NAD(1−)]: CHEBI:57540; formula C21H26N7O14P2, charge -1; SMILES NC(=O)c1ccc[n+]([C@@H]2O[C@H](COP(=O)([O-])OP(=O)([O-])OC[C@H]3O[C@@H](n4cnc5c(N)ncnc54)[C@H](O)[C@@H]3O)[C@@H](O)[C@H]2O)c1
Right side:
- 3-oxo-(11Z)-eicosenoyl-CoA [(11Z)-3-oxoicosa-11-enoyl-CoA(4−)]: CHEBI:74011; formula C41H66N7O18P3S, charge -4; SMILES CCCCCCCC/C=C\CCCCCCCC(=O)CC(=O)SCCNC(=O)CCNC(=O)[C@H](O)C(C)(C)COP(=O)([O-])OP(=O)([O-])OC[C@H]1O[C@@H](n2cnc3c(N)ncnc32)[C@H](O)[C@@H]1OP(=O)([O-])[O-]
- NADH [NADH(2−)]: CHEBI:57945; formula C21H27N7O14P2, charge -2; SMILES NC(=O)C1=CN([C@@H]2O[C@H](COP(=O)([O-])OP(=O)([O-])OC[C@H]3O[C@@H](n4cnc5c(N)ncnc54)[C@H](O)[C@@H]3O)[C@@H](O)[C@H]2O)C=CC1
- H(+) [hydron]: CHEBI:15378; formula H, charge 1; SMILES [H+]
Reaction SMILES (left to right): CCCCCCCC/C=C\CCCCCCC[C@H](O)CC(=O)SCCNC(=O)CCNC(=O)[C@H](O)C(C)(C)COP(=O)([O-])OP(=O)([O-])OC[C@H]1O[C@@H](N2C=NC3=C2N=CN=C3N)[C@H](O)[C@@H]1OP(=O)([O-])[O-].NC(=O)C1=CC=C[N+]([C@@H]2O[C@H](COP(=O)([O-])OP(=O)([O-])OC[C@H]3O[C@@H](N4C=NC5=C4N=CN=C5N)[C@H](O)[C@@H]3O)[C@@H](O)[C@H]2O)=C1>>CCCCCCCC/C=C\CCCCCCCC(=O)CC(=O)SCCNC(=O)CCNC(=O)[C@H](O)C(C)(C)COP(=O)([O-])OP(=O)([O-])OC[C@H]1O[C@@H](N2C=NC3=C2N=CN=C3N)[C@H](O)[C@@H]1OP(=O)([O-])[O-].NC(=O)C1=CN([C@@H]2O[C@H](COP(=O)([O-])OP(=O)([O-])OC[C@H]3O[C@@H](N4C=NC5=C4N=CN=C5N)[C@H](O)[C@@H]3O)[C@@H](O)[C@H]2O)C=CC1.[H+]
Status: preliminary, chemically balanced.
Gene Ontology function: GO:0016509 long-chain (3S)-3-hydroxyacyl-CoA dehydrogenase (NAD+) activity
Comment: Inferred from experimental evidence in parent RHEA:52656.
Specific form of: a long-chain (3S)-3-hydroxy fatty acyl-CoA + NAD(+) = a long-chain 3-oxo-fatty acyl-CoA + NADH + H(+) (RHEA:52656)

Enzymes curated in Swiss-Prot (4 proteins, 4 organisms):
- Homo sapiens (Human): HADHA, Trifunctional enzyme subunit alpha, mitochondrial (P40939; physiological direction left-to-right; curator inference; PMID:1550553, PMID:38372965, PMID:8163672, PMID:8651282)
- Mus musculus (Mouse): Hadha, Trifunctional enzyme subunit alpha, mitochondrial (Q8BMS1; physiological direction left-to-right; by similarity)
- Rattus norvegicus (Rat): Hadha, Trifunctional enzyme subunit alpha, mitochondrial (Q64428; physiological direction left-to-right; by similarity)
- Sus scrofa (Pig): HADHA, Trifunctional enzyme subunit alpha, mitochondrial (Q29554; physiological direction left-to-right; by similarity)

Literature: PMID:26474213
